Fisetinin-3,4-diol (cpd06628) in ModelSEED biochemistry

formula C15H14O6, charge 0, mass 290.0; SMILES Oc1ccc2c(c1)O[C@H](c1ccc(O)c(O)c1)[C@@H](O)[C@H]2O; InChIKey OFZBQQUVMQGHDJ-SOUVJXGZSA-N

Synonyms: (-)-Mollisacacidin; 5-Deoxyleucocyanidin; Fisetinidol-4beta-ol

KEGG C09736

Consumed in:
- NADP + Fisetinin-3,4-diol <=> NADPH + H+ + Fustin (rxn07789, EC 1.1.1.219)
- Fisetinin-3,4-diol => 2 H+ + Fustin (rxn07791)